Target: SLCO1B3
Organism: Homo sapiens
Identifier: Q9NPD5
Protein name: Solute carrier organic anion transporter family member 1B3

Regulation collected from pathway and interaction resources:
FOXA2 (Hepatocyte nuclear factor 3-beta) induces transcription of SLCO1B3 [ExTRI, GEREDB, NTNU.Curated, SIGNOR, TRRUST, DoRothEA confidence D; PMID 14739090, 16741617]
NR1H4 (Bile acid receptor) induces transcription of SLCO1B3 [ExTRI, GEREDB, NTNU.Curated, TRRUST, DoRothEA confidence D; PMID 12055601, 16741617]
CEBPG (CCAAT/enhancer-binding protein gamma) induces transcription of SLCO1B3 [ExTRI, NTNU.Curated, SIGNOR; PMID 15322262]
HNF1A (Hepatocyte nuclear factor 1-alpha) induces transcription of SLCO1B3 [ExTRI, NTNU.Curated, SIGNOR, TRRUST, DoRothEA confidence D; PMID 16741617]
RARA (Retinoic acid receptor alpha) induces transcription of SLCO1B3 [ExTRI, NTNU.Curated, SIGNOR; PMID 15322262]
STAT5A (Signal transducer and activator of transcription 5A) induces transcription of SLCO1B3 [ExTRI, NTNU.Curated, SIGNOR; PMID 15840840]
hsa-miR-579-3p targets the mRNA of SLCO1B3 [miRTarBase; PMID 34031488]
Small molecules without a cited paper, each acts on SLCO1B3: 36314, 5329102, 60838 [CancerDrugsDB]

Intercellular roles and location: cell surface, extracellular, intracellular, plasma membrane, receptor, transmembrane, transporter